SERTAD1 (SERTA domain containing 1)
Signalling relations curated in SPIKE. Organism: Homo sapiens.

Downstream: SERTAD1 inhibits (-) CDK4/p16INK4a*. CDTYPE:HETERODIMER_ASSOCIATION
Notes by CellDesigner

sequestration of CDK4 to prevent its association with Cyclins D and RB phosphorylation.
PMID: 11960696
(ref REACTOME)
PMID: 8078588
PMID: 8741839
PMID: 8001816
PMID: 8259215Generated from Curie catalysis re165_c_s433 and reaction () [Calzone 2008, PMID 18319725]
Interacts with: KLHL42 (IP) [PMID 16189514, 16713569]; ATXN7L3 (Y2H) [PMID 16713569, 17145710]; RHOB (Y2H) [PMID 19637314]